Relations of Homo sapiens PARS2 in KEGG, through Pathway Commons
These relations were computed from reaction records, so a cited paper may support only one of the underlying steps.

PARS2 catalyses a step that follows the step catalysed by LAP3; P4HA1; P4HA2; P4HA3; PRODH; PYCR3.
PARS2 catalyses a step that precedes the step catalysed by ACSL4; ACSM5; ACSS2; ADK; ADPGK; ASNS; ASS1; CARNS1; DCK; FBP1; GMPS; HLCS; LIPT1; NADSYN1; NME1; NME1-NME2; NME2; NME3; NME4; NME5; NME6; NME7; NT5C; PAPSS2; PKLR.
PARS2 catalyses a step that precedes the step catalysed by PKM; PPCS; SEPHS1; SLC27A5.